fnta-1, Protein FNTA-1 (Caenorhabditis elegans)
===============================================

Lipid-related gene in the LIPID MAPS Proteome Database (LMP007803). Gene ID 176840. UniProt O44501.

Synonyms: CELE_R02D3.5
GO function: protein prenyltransferase activity (IEA)
GO process: protein prenylation (IEA)
Domains: Protein prenyltransferase, alpha subunit